MNXR172706: L-iditol 2-dehydrogenase

Reaction: NADH (MNXM10) + Unknown (MNXM1104963) = 1,2,3-Octanetriol (MNXM1100111) + NAD(+) (MNXM8)
Not balanced or not checked.
Compounds:
- NADH (MNXM10; chebi:57945), C21H27N7O14P2, charge -2, SMILES NC(=O)C1=CN([C@@H]2O[C@H](COP(=O)([O-])OP(=O)([O-])OC[C@H]3O[C@@H](N4C=NC5=C4N=CN=C5N)[C@H](O)[C@@H]3O)[C@@H](O)[C@H]2O)C=CC1
- Unknown (MNXM1104963; sabiorkM:7)
- 1,2,3-Octanetriol (MNXM1100111; sabiorkM:30846)
- NAD(+) (MNXM8; chebi:57540), C21H26N7O14P2, charge -1, SMILES NC(=O)C1=CC=C[N+]([C@@H]2O[C@H](COP(=O)([O-])OP(=O)([O-])OC[C@H]3O[C@@H](N4C=NC5=C4N=CN=C5N)[C@H](O)[C@@H]3O)[C@@H](O)[C@H]2O)=C1
EC numbers: 1.1.1.14 (L-iditol 2-dehydrogenase)

The same reaction in each source database:
- SABIO-RK 14899: NAD+ + 1,2,3-Octanetriol = Unknown + NADH + H+
